ATP20 (SGD:S000006224)
Organism: Saccharomyces cerevisiae S288C
Type: Gene Ontology causal activity model

Annotated activities:
- ATP20 acts in cristae formation [mutant phenotype: PMID 19528297]
- ATP20 acts in proton motive force-driven ATP synthesis [mutant phenotype: PMID 9857174]
- ATP20 acts in protein-containing complex assembly (occurs in mitochondrion; output proton-transporting ATP synthase complex) [mutant phenotype: PMID 16551625, PMID 17761666, PMID 20219971]
Other statements:
- ATP20 (contributes to proton-transporting ATP synthase activity, rotational mechanism) [direct assay: PMID 20691145]
- ATP20 (located in mitochondrion) [high throughput direct assay: PMID 24769239]
- ATP20 (part of proton-transporting ATP synthase complex) [mutant phenotype: PMID 10336613]